The strategy for identifying Ub modification sites in protein targets and for analyzing polyUb chain topologies
Dissecting the ubiquitin pathway by mass spectrometry. Ping Xu, et al. Biochim Biophys Acta. ;1764(12):1940-1947. PMC1828906, F2

(A) The strategy for identifying Ub modification sites in protein targets and for analyzing polyUb chain topologies. All tryptic sites in ubiquitin are shown. (B) Measurement of the abundance of Ub linkages by the AQUA strategy using mass spectrometry. The synthesis of stable isotope labeled internal standard as exemplified by K48 linkage. It is also shown to use liquid chromatography coupled with multiple reaction monitoring (MRM) to quantify K48 and K63 linkages.
